IFNAR1-IFNAR2-TYK2 complex
Homo sapiens, CORUM

TYK2 associates with the interferon-alpha receptor to initiate the interferon-alpha signaling cascade (PMID: 8106393).

Synonyms: IFN alpha receptor-TYK2 complex; Interferon alpha receptor-TYK2 complex
Functions: cytokine-mediated signaling pathway; innate immune response; regulation of receptor signaling pathway via JAK-STAT; defense response to virus; type I interferon-mediated signaling pathway
Cell line: HeLa S3 cells; RPMI-8402 cells
Purification: anti bait coimmunoprecipitation; cross-linking study
Reference: PMID 8106393

Subunits (3):
- IFNAR2 (interferon alpha and beta receptor subunit 2): Interferon alpha/beta receptor 2
- TYK2 (tyrosine kinase 2): Non-receptor tyrosine-protein kinase TYK2
- IFNAR1 (interferon alpha and beta receptor subunit 1): Interferon alpha/beta receptor 1
